Significance of sulfur metabolic pathway in Mtb persistence
First-in-Class Inhibitors of Sulfur Metabolism with Bactericidal Activity against Non-Replicating M. tuberculosis. Prakash B. Palde, et al. ACS Chem Biol. ;11(1):172-184. PMC4729198, F1

Significance of sulfur metabolic pathway in Mtb persistence. (a) Reductive branch of Mtb sulfate assimilation pathway showing biosynthesis of reduced sulfur-containing biomolecules. Sulfur, available to mycobacteria within the host as an inorganic sulfate, is activated through adenylation to APS, a reaction catalyzed by ATP sulfurylase (ATPS). APS is reduced by APS reductase (APSR) to sulfite (SO3−2) and subsequently to sulfide (HS) by sulfite reductase (SiR). Sulfide is incorporated into O-acetylserine (OAS) to form cysteine by OAS (thiol)lyase (OASTL). Ultimately, cysteine is used for the biosynthesis of proteins, MSH, and other essential biomolecules required for survival, pathogenesis, and antioxidant defense in persistent Mtb. (b) Mycothiol, a major low molecular weight thiol antioxidant, and its primary function in maintaining redox homeostasis.

Possible Mus musculus genes, matched automatically to the figure's text: Si-r, oh, hs
